Equation: L-cysteine + L-arginine = N-amidino-L-cysteine + L-ornithine
Left side:
- L-cysteine [L-cysteine zwitterion]: CHEBI:35235; formula C3H7NO2S, charge 0; SMILES [NH3+][C@@H](CS)C(=O)[O-]
- L-arginine [L-argininium(1+)]: CHEBI:32682; formula C6H15N4O2, charge 1; SMILES NC(=[NH2+])NCCC[C@H]([NH3+])C(=O)[O-]
Right side:
- N-amidino-L-cysteine [N-amidino-L-cysteine(1−)]: CHEBI:232115; formula C4H9N3O2S, charge 0; SMILES NC(=[NH2+])N[C@@H](CS)C(=O)[O-]
- L-ornithine [L-ornithinium(1+)]: CHEBI:46911; formula C5H13N2O2, charge 1; SMILES [NH3+]CCC[C@H]([NH3+])C(=O)[O-]
Reaction SMILES (left to right): [NH3+][C@@H](CS)C(=O)[O-].NC(=[NH2+])NCCC[C@H]([NH3+])C(=O)[O-]>>NC(=[NH2+])N[C@@H](CS)C(=O)[O-].[NH3+]CCC[C@H]([NH3+])C(=O)[O-]
Status: approved, chemically balanced.

Enzymes curated in Swiss-Prot (1 proteins, 1 organisms):
- Salinispora tropica (strain ATCC BAA-916 / DSM 44818 / JCM 13857 / NBRC 105044 / CNB-440): st-amdt (A4X5N0; experimental; PMID:27289319)

Literature: PMID:27289319

Enzyme classification: EC 2.1.4.4, valine amidinotransferase
Rhea entry RHEA:82219.
